Docosahexaenoic Acid Alleviates Palmitic Acid-Induced Inflammation of Macrophages via TLR22-MAPK-PPARG/Nrf2 Pathway in Large Yellow Croaker (Larimichthys crocea)
Docosahexaenoic Acid Alleviates Palmitic Acid-Induced Inflammation of Macrophages via TLR22-MAPK-PPARγ/Nrf2 Pathway in Large Yellow Croaker (Larimichthys crocea). Dan Xu, et al. Antioxidants (Basel). 2022 Apr;11(4):682. PMC9032456, F9

A working model showed the molecular mechanism of the PA-induced inflammatory response and the protective effect of DHA against the inflammation in macrophages of large yellow croaker.
